Pathway figure: Working hypothesis regarding the putative pathophysiological link between cavernous liver hemangioma and autosomal dominant polycystic kidney disease
Paper: Giant Cavernous Hemangioma of the Liver in a Patient with Autosomal Dominant Polycystic Kidney Disease. Iuliana Maria Ghenu, et al. Am J Case Rep. 2020;21:e927188-1-e927188-8. PMC7681259, F7

Caption: The working hypothesis regarding the putative pathophysiological link between cavernous liver hemangioma and autosomal dominant polycystic kidney disease. Blocking of calcium egress from the endoplasmic reticulum by defective polycystin-2 leads to ERK1/2 activation via the AC6-cyclic AMP/protein kinase A pathway, and by means of hypoxia-inducible-factor-1α mediation, to vascular endothelial growth factor (VEGF) secretion and autocrine and paracrine stimulation of VEGFR-2. VEGFR-2 activation results in activation of the RAS/RAF/MEK/ERK1/2 pathway, which induces proliferation of cells in the tubular epithelium, cholangiocytes, and endothelium. The result is generation of cysts in the kidney and cysts and hemangiomas in the liver.
